Chorismate biosynthesis in Cereibacter sphaeroides (strain ATCC 17029 / ATH 2.4.9) (Rhodobacter sphaeroides)

Class: Metabolic intermediate biosynthesis

Sub-pathway: chorismate from D-erythrose 4-phosphate and phosphoenolpyruvate
Step 2 of 7: 3-dehydroquinate synthase, gene aroB (Rsph17029_1478), UniProt A3PJS2, EC 4.2.3.4
  7-phospho-2-dehydro-3-deoxy-D-arabino-heptonate = 3-dehydroquinate + phosphate [RHEA:21968]
  Cofactors: Co(2+), Zn(2+), NAD(+)
  Location: Cytoplasm
  Evidence for the pathway: by sequence model
Step 3 of 7: 3-dehydroquinate dehydratase, gene aroQ (Rsph17029_3022), UniProt A3PP56, EC 4.2.1.10
  3-dehydroquinate = 3-dehydroshikimate + H2O [RHEA:21096]
  Evidence for the pathway: by sequence model
Step 4 of 7: Shikimate dehydrogenase (NADP(+)), gene aroE (Rsph17029_2895), UniProt A3PNT1, EC 1.1.1.25
  shikimate + NADP(+) = 3-dehydroshikimate + NADPH + H(+) [RHEA:17737]
  Evidence for the pathway: by sequence model
Step 6 of 7: 3-phosphoshikimate 1-carboxyvinyltransferase, gene aroA (Rsph17029_3277), UniProt A3PPV7, EC 2.5.1.19
  3-phosphoshikimate + phosphoenolpyruvate => 5-O-(1-carboxyvinyl)-3-phosphoshikimate + phosphate [RHEA:21256]
  Location: Cytoplasm
  Evidence for the pathway: by sequence model
Step 7 of 7: Chorismate synthase, gene aroC (Rsph17029_0057), UniProt A3PFR1, EC 4.2.3.5
  5-O-(1-carboxyvinyl)-3-phosphoshikimate = chorismate + phosphate [RHEA:21020]
  Cofactors: FMNH2
  Evidence for the pathway: by sequence model
